Pathway: protein glycosylation
Organism: Syncerus caffer (African buffalo)

Class: Protein modification

Member: Beta-1,3-galactosyl-O-glycosyl-glycoprotein beta-1,6-N-acetylglucosaminyltransferase 3, gene GCNT3, UniProt Q866Z4, EC 2.4.1.102, 2.4.1.148, 2.4.1.150
  a 3-O-[beta-D-galactosyl-(1->3)-N-acetyl-alpha-D-galactosaminyl]-L-seryl-[protein] + UDP-N-acetyl-alpha-D-glucosamine = 3-O-{beta-D-galactosyl-(1->3)-[N-acetyl-beta-D-glucosaminyl-(1->6)]-N-acetyl-alpha-D-galactosaminyl}-L-seryl-[protein] + UDP + H(+) [RHEA:56212]
  a 3-O-[beta-D-galactosyl-(1->3)-N-acetyl-alpha-D-galactosaminyl]-L-threonyl-[protein] + UDP-N-acetyl-alpha-D-glucosamine = a 3-O-{beta-D-galactosyl-(1->3)-[N-acetyl-beta-D-glucosaminyl-(1->6)]-N-acetyl-alpha-D-galactosaminyl}-L-threonyl-[protein] + UDP + H(+) [RHEA:56216]
  a beta-D-Gal-(1->4)-beta-D-GlcNAc-(1->3)-beta-D-Gal-(1->4)-beta-D-GlcNAc derivative + UDP-N-acetyl-alpha-D-glucosamine = a beta-D-Gal-(1->4)-beta-D-GlcNAc-(1->3)-[beta-D-GlcNAc-(1->6)]-beta-D-Gal-(1->4)-N-acetyl-beta-D-GlcNAc derivative + UDP + H(+) [RHEA:54820]
  3-O-[N-acetyl-beta-D-glucosaminyl-(1->3)-N-acetyl-alpha-D-galactosaminyl]-L-seryl-[protein] + UDP-N-acetyl-alpha-D-glucosamine = 3-O-[N-acetyl-beta-D-glucosaminyl-(1->3)-[N-acetyl-beta-D-glucosaminyl-(1->6)]-N-acetyl-alpha-D-galactosaminyl]-L-seryl-[protein] + UDP + H(+) [RHEA:56188]
  a 3-O-[N-acetyl-beta-D-glucosaminyl-(1->3)-N-acetyl-alpha-D-galactosaminyl]-L-threonyl-[protein] + UDP-N-acetyl-alpha-D-glucosamine = 3-O-[N-acetyl-beta-D-glucosaminyl-(1->3)-[N-acetyl-beta-D-glucosaminyl-(1->6)]-N-acetyl-alpha-D-galactosaminyl]-L-threonyl-[protein] + UDP + H(+) [RHEA:56192]
  Location: Golgi apparatus membrane; Single-pass type II membrane protein
  Function: Glycosyltransferase that can synthesize all known mucin beta 6 N-acetylglucosaminides. Mediates core 2 and core 4 O-glycan branching, 2 important steps in mucin-type biosynthesis. Also has I-branching enzyme activity by converting linear into branched poly-N-acetyllactosaminoglycans, leading to introduce the blood group I antigen during embryonic development.
